Genome-scale metabolic model of Staphylococcus epidermidis ATCC 12228 (BioModels MODEL2012220002): sep01503
Organism: Staphylococcus epidermidis ATCC 12228
10 reactions and 9 genes.

reaction | equation | compartment | EC | gene rule | PMID
Chromate transport via ABC system (periplasm) | ATP [cytosol] + H2O [cytosol] + Chromate [periplasm] -> ADP [cytosol] + H+ [cytosol] + Phosphate [cytosol] + Chromate [cytosol] | several | - | NP_763984.1 | -
D-glucose transport via ABC system (periplasm) | ATP [cytosol] + H2O [cytosol] + D-Glucose [periplasm] -> ADP [cytosol] + D-Glucose [cytosol] + H+ [cytosol] + Phosphate [cytosol] | several | 3.6.3.17 | NP_763984.1 | -
Putrescine transport via ABC system | ATP [cytosol] + H2O [cytosol] + Putrescine [extracellular space] -> ADP [cytosol] + H+ [cytosol] + Phosphate [cytosol] + Putrescine [cytosol] | several | 3.6.3.31 | NP_763753.1 or NP_763984.1 | -
Putrescine transport via ABC system (periplasm) | ATP [cytosol] + H2O [cytosol] + Putrescine [periplasm] -> ADP [cytosol] + H+ [cytosol] + Phosphate [cytosol] + Putrescine [cytosol] | several | 3.6.3.31 | NP_763753.1 or NP_763984.1 | -
Sulfite transport via ABC system (periplasm) | ATP [cytosol] + H2O [cytosol] + Sulfite [periplasm] -> ADP [cytosol] + H+ [cytosol] + Phosphate [cytosol] + Sulfite [cytosol] | several | - | NP_763984.1 | -
Spermidine transport via ABC system | ATP [cytosol] + H2O [cytosol] + Spermidine [extracellular space] -> ADP [cytosol] + H+ [cytosol] + Phosphate [cytosol] + Spermidine [cytosol] | several | 3.6.3.31 | NP_763753.1 or NP_763984.1 or (NP_764352.1 and NP_764353.1 and NP_764354.1 and NP_764355.1) | -
Spermidine transport via ABC system (periplasm) | ATP [cytosol] + H2O [cytosol] + Spermidine [periplasm] -> ADP [cytosol] + H+ [cytosol] + Phosphate [cytosol] + Spermidine [cytosol] | several | 3.6.3.31 | NP_763753.1 or NP_763984.1 | -
Sulfate transport via ABC system | ATP [cytosol] + H2O [cytosol] + Sulfate [extracellular space] -> ADP [cytosol] + H+ [cytosol] + Phosphate [cytosol] + Sulfate [cytosol] | several | 3.6.3.25 | NP_763984.1 | -
Thiosulfate transport via ABC system | ATP [cytosol] + H2O [cytosol] + Thiosulfate [extracellular space] -> ADP [cytosol] + H+ [cytosol] + Phosphate [cytosol] + Thiosulfate [cytosol] | several | 3.6.3.25 | NP_763984.1 | -
N-acetylmuramoyl-L-alanine amidase | N-Acetyl-D-muramoyl-L-alanine + H2O -> N-Acetyl-D-muramoate + L-Alanine + H+ | cytosol | 3.5.1.28 | NP_765874.1 or NP_764305.1 or NP_764868.1 | -